Reaction: Phosphate + Acetyl-CoA + GDP <-> Coenzyme A + Acetate + GTP (SABIO-RK)
MetaNetX Reaction: MNXR172232

Pyrococcus furiosus: acetate---CoA ligase (ADP-forming) (EC 6.2.1.13).
  Phosphate + Acetyl-CoA + GDP => Coenzyme A + Acetate + GTP; rate law Michaelis-Menten; pH 8.4, 80 °C; concentration(Phosphate) 0.01 M, concentration(Acetyl-CoA) 0.0001 M, Km(GDP) 0.000132 M, kcat/Km(GDP) 3.11e+06 M^-1 s^-1, concentration(GDP) 2e-05 to 0.002 M, kcat 411 s^-1
  GDP + Acetyl-CoA + Phosphate => GTP + Coenzyme A + Acetate; rate law Michaelis-Menten; pH 8.4, 80 °C; concentration(Phosphate) 0.01 M, concentration(Acetyl-CoA) 0.0001 M, Km(GDP) 0.000236 M, kcat 21 s^-1, kcat/Km(GDP) 9e+04 M^-1 s^-1, concentration(GDP) 2e-05 to 0.002 M
Pyrococcus furiosus: acetate---CoA ligase (ADP-forming) (EC 6.2.1.13), acdBI (E7FHP1), acdAI (E7FI45), acdBI (E7FHP1). Source: Purification and characterization of two reversible and ADP-dependent acetyl coenzyme A synthetases from the hyperthermophilic archaeon Pyrococcus furiosus (PMID 8830684).
  GTP + Coenzyme A + Acetate => Acetyl-CoA + Phosphate + GDP; pH 8.4, 80 °C; kcat 121 s^-1, Km(GTP) 0.00043 M, concentration(Coenzyme A) 0.0005 M, concentration(GTP) 4e-05 to 0.002 M, kcat/Km(GTP) 2.8e+05 M^-1 s^-1, concentration(Acetate) 0.01 M